1-Methyl-3-isobutylxanthine (part 32 of 34)
Homo sapiens, Comparative Toxicogenomics Database, MeSH D015056

- NLRC5 protein promotes the reaction [[1-Methyl-3-isobutylxanthine co-treated with Dexamethasone co-treated with INS protein] inhibits the reaction [TGFB1 protein results in increased phosphorylation of NFKBIA protein]] (PMID 26806094)
- NLRC5 protein promotes the reaction [[1-Methyl-3-isobutylxanthine co-treated with Dexamethasone co-treated with INS protein] inhibits the reaction [TGFB1 protein results in increased phosphorylation of RELA protein]] (PMID 26806094)
- octocrylene promotes the reaction [[Dexamethasone co-treated with 1-Methyl-3-isobutylxanthine co-treated with INS protein] results in increased expression of PPARG mRNA] (PMID 34864131)
- [Orlistat co-treated with Rosiglitazone co-treated with TF protein co-treated with INS protein co-treated with Dexamethasone co-treated with 1-Methyl-3-isobutylxanthine co-treated with Hydrocortisone co-treated with Triiodothyronine] results in decreased expression of NFE2L2 mRNA (PMID 33476690)
- [Orlistat co-treated with Rosiglitazone co-treated with TF protein co-treated with INS protein co-treated with Dexamethasone co-treated with 1-Methyl-3-isobutylxanthine co-treated with Hydrocortisone co-treated with Triiodothyronine] results in decreased expression of TGFB1 mRNA (PMID 33476690)
- Orlistat inhibits the reaction [[Rosiglitazone co-treated with TF protein co-treated with INS protein co-treated with Dexamethasone co-treated with 1-Methyl-3-isobutylxanthine co-treated with Hydrocortisone co-treated with Triiodothyronine] results in increased expression of PPARD mRNA] (PMID 33476690)
- Orlistat inhibits the reaction [[Rosiglitazone co-treated with TF protein co-treated with INS protein co-treated with Dexamethasone co-treated with 1-Methyl-3-isobutylxanthine co-treated with Hydrocortisone co-treated with Triiodothyronine] results in increased expression of UCP1 mRNA] (PMID 33476690)
- oxybenzone promotes the reaction [[Dexamethasone co-treated with 1-Methyl-3-isobutylxanthine co-treated with INS protein] results in increased expression of PPARG mRNA] (PMID 34864131)
- PEBP1 protein results in decreased susceptibility to [INS protein co-treated with 1-Methyl-3-isobutylxanthine co-treated with Dexamethasone] (PMID 26670611)
- Pioglitazone promotes the reaction [[Dexamethasone co-treated with 1-Methyl-3-isobutylxanthine co-treated with INS protein] results in decreased secretion of TNFRSF11B protein] (PMID 31016361)
- PPARG protein results in decreased susceptibility to [INS protein co-treated with 1-Methyl-3-isobutylxanthine co-treated with Dexamethasone] (PMID 26670611)
- [Rosiglitazone co-treated with 1-Methyl-3-isobutylxanthine co-treated with Dexamethasone co-treated with Indomethacin co-treated with INS protein] results in increased expression of LEP mRNA (PMID 23086663)
- [Rosiglitazone co-treated with 1-Methyl-3-isobutylxanthine co-treated with Dexamethasone co-treated with Indomethacin co-treated with INS protein] results in increased expression of LPL mRNA (PMID 23086663)
- [Rosiglitazone co-treated with Dexamethasone co-treated with 1-Methyl-3-isobutylxanthine co-treated with INS protein] results in increased expression of LPL mRNA (PMID 20206132, 33865937)
- [Rosiglitazone co-treated with Dexamethasone co-treated with 1-Methyl-3-isobutylxanthine co-treated with INS protein] results in increased expression of LPL protein (PMID 33865937)
- [Rosiglitazone co-treated with Dexamethasone co-treated with 1-Methyl-3-isobutylxanthine co-treated with INS protein] results in increased expression of PPARG mRNA (PMID 20206132, 33865937)
- [Rosiglitazone co-treated with Dexamethasone co-treated with 1-Methyl-3-isobutylxanthine co-treated with INS protein] results in increased expression of PPARG protein (PMID 20206132, 33865937)
- [Rosiglitazone co-treated with TF protein co-treated with INS protein co-treated with Dexamethasone co-treated with 1-Methyl-3-isobutylxanthine co-treated with Hydrocortisone co-treated with Triiodothyronine] results in increased expression of PPARA mRNA (PMID 33476690)
- [Rosiglitazone co-treated with TF protein co-treated with INS protein co-treated with Dexamethasone co-treated with 1-Methyl-3-isobutylxanthine co-treated with Hydrocortisone co-treated with Triiodothyronine] results in increased expression of PPARD mRNA (PMID 33476690)
- [Rosiglitazone co-treated with TF protein co-treated with INS protein co-treated with Dexamethasone co-treated with 1-Methyl-3-isobutylxanthine co-treated with Hydrocortisone co-treated with Triiodothyronine] results in increased expression of PPARGC1A mRNA (PMID 33476690)
- [Rosiglitazone co-treated with TF protein co-treated with INS protein co-treated with Dexamethasone co-treated with 1-Methyl-3-isobutylxanthine co-treated with Hydrocortisone co-treated with Triiodothyronine] results in increased expression of PPARG mRNA (PMID 33476690)
- [Rosiglitazone co-treated with TF protein co-treated with INS protein co-treated with Dexamethasone co-treated with 1-Methyl-3-isobutylxanthine co-treated with Hydrocortisone co-treated with Triiodothyronine] results in increased expression of PPARG protein (PMID 33476690)
- [Rosiglitazone co-treated with TF protein co-treated with INS protein co-treated with Dexamethasone co-treated with 1-Methyl-3-isobutylxanthine co-treated with Hydrocortisone co-treated with Triiodothyronine] results in increased expression of SREBF1 mRNA (PMID 33476690)
- [Rosiglitazone co-treated with TF protein co-treated with INS protein co-treated with Dexamethasone co-treated with 1-Methyl-3-isobutylxanthine co-treated with Hydrocortisone co-treated with Triiodothyronine] results in increased expression of UCP1 mRNA (PMID 33476690)
- Rosmarinic Acid affects the reaction [[Rosiglitazone co-treated with TF protein co-treated with INS protein co-treated with Dexamethasone co-treated with 1-Methyl-3-isobutylxanthine co-treated with Hydrocortisone co-treated with Triiodothyronine] results in increased expression of PPARGC1A mRNA] (PMID 33476690)
- [Rosmarinic Acid co-treated with Rosiglitazone co-treated with TF protein co-treated with INS protein co-treated with Dexamethasone co-treated with 1-Methyl-3-isobutylxanthine co-treated with Hydrocortisone co-treated with Triiodothyronine] results in decreased expression of NFE2L2 mRNA (PMID 33476690)
- [Rosmarinic Acid co-treated with Rosiglitazone co-treated with TF protein co-treated with INS protein co-treated with Dexamethasone co-treated with 1-Methyl-3-isobutylxanthine co-treated with Hydrocortisone co-treated with Triiodothyronine] results in decreased expression of TGFB1 mRNA (PMID 33476690)
- [Rosmarinic Acid co-treated with Rosiglitazone co-treated with TF protein co-treated with INS protein co-treated with Dexamethasone co-treated with 1-Methyl-3-isobutylxanthine co-treated with Hydrocortisone co-treated with Triiodothyronine] results in increased expression of NFKBIA mRNA (PMID 33476690)
- Rosmarinic Acid inhibits the reaction [[Rosiglitazone co-treated with TF protein co-treated with INS protein co-treated with Dexamethasone co-treated with 1-Methyl-3-isobutylxanthine co-treated with Hydrocortisone co-treated with Triiodothyronine] results in increased expression of PPARA mRNA] (PMID 33476690)
- Rosmarinic Acid inhibits the reaction [[Rosiglitazone co-treated with TF protein co-treated with INS protein co-treated with Dexamethasone co-treated with 1-Methyl-3-isobutylxanthine co-treated with Hydrocortisone co-treated with Triiodothyronine] results in increased expression of PPARD mRNA] (PMID 33476690)
- Rosmarinic Acid inhibits the reaction [[Rosiglitazone co-treated with TF protein co-treated with INS protein co-treated with Dexamethasone co-treated with 1-Methyl-3-isobutylxanthine co-treated with Hydrocortisone co-treated with Triiodothyronine] results in increased expression of PPARG protein] (PMID 33476690)
- Rosmarinic Acid inhibits the reaction [[Rosiglitazone co-treated with TF protein co-treated with INS protein co-treated with Dexamethasone co-treated with 1-Methyl-3-isobutylxanthine co-treated with Hydrocortisone co-treated with Triiodothyronine] results in increased expression of SREBF1 mRNA] (PMID 33476690)
- Rosmarinic Acid inhibits the reaction [[Rosiglitazone co-treated with TF protein co-treated with INS protein co-treated with Dexamethasone co-treated with 1-Methyl-3-isobutylxanthine co-treated with Hydrocortisone co-treated with Triiodothyronine] results in increased expression of UCP1 mRNA] (PMID 33476690)
- SIRT1 protein results in increased susceptibility to [1-Methyl-3-isobutylxanthine co-treated with Dexamethasone co-treated with INS protein] (PMID 26435214)
- T 0070907 inhibits the reaction [[Rosiglitazone co-treated with 1-Methyl-3-isobutylxanthine co-treated with Dexamethasone co-treated with Indomethacin co-treated with INS protein] results in increased expression of LEP mRNA] (PMID 23086663)
- T 0070907 inhibits the reaction [[Rosiglitazone co-treated with 1-Methyl-3-isobutylxanthine co-treated with Dexamethasone co-treated with Indomethacin co-treated with INS protein] results in increased expression of LPL mRNA] (PMID 23086663)
- T 0070907 inhibits the reaction [[triflumizol co-treated with 1-Methyl-3-isobutylxanthine co-treated with Dexamethasone co-treated with Indomethacin co-treated with INS protein] results in increased expression of LEP mRNA] (PMID 23086663)
- T 0070907 inhibits the reaction [[triflumizol co-treated with 1-Methyl-3-isobutylxanthine co-treated with Dexamethasone co-treated with Indomethacin co-treated with INS protein] results in increased expression of LPL mRNA] (PMID 23086663)
- TGFB1 protein inhibits the reaction [[Rosiglitazone co-treated with Dexamethasone co-treated with 1-Methyl-3-isobutylxanthine co-treated with INS protein] results in increased expression of LPL mRNA] (PMID 20206132)
- TGFB1 protein inhibits the reaction [[Rosiglitazone co-treated with Dexamethasone co-treated with 1-Methyl-3-isobutylxanthine co-treated with INS protein] results in increased expression of PPARG mRNA] (PMID 20206132)
- tributyltin promotes the reaction [[Dexamethasone co-treated with 1-Methyl-3-isobutylxanthine co-treated with INS protein] results in decreased secretion of TNFRSF11B protein] (PMID 31016361)
- [triflumizol co-treated with 1-Methyl-3-isobutylxanthine co-treated with Dexamethasone co-treated with Indomethacin co-treated with INS protein] results in increased expression of LEP mRNA (PMID 23086663)
- [triflumizol co-treated with 1-Methyl-3-isobutylxanthine co-treated with Dexamethasone co-treated with Indomethacin co-treated with INS protein] results in increased expression of LPL mRNA (PMID 23086663)
- [Vitamin D co-treated with bisphenol A co-treated with 1-Methyl-3-isobutylxanthine co-treated with Dexamethasone co-treated with INS protein] affects the expression of LPL mRNA (PMID 33836827)
- [Vitamin D co-treated with bisphenol A co-treated with 1-Methyl-3-isobutylxanthine co-treated with Dexamethasone co-treated with INS protein] affects the expression of PPARG mRNA (PMID 33836827)
- [Vitamin D co-treated with bisphenol A co-treated with 1-Methyl-3-isobutylxanthine co-treated with Dexamethasone co-treated with INS protein] affects the expression of SREBF1 mRNA (PMID 33836827)
- [Vitamin D co-treated with bisphenol A co-treated with 1-Methyl-3-isobutylxanthine co-treated with Dexamethasone co-treated with INS protein] results in decreased expression of INSIG2 mRNA (PMID 33836827)
- [Vitamin D co-treated with bisphenol A co-treated with 1-Methyl-3-isobutylxanthine co-treated with Dexamethasone co-treated with INS protein] results in increased expression of SLC2A4 protein (PMID 33836827)
- [Vitamin D co-treated with bisphenol A co-treated with 1-Methyl-3-isobutylxanthine co-treated with Dexamethasone co-treated with INS protein] results in increased expression of VDR protein (PMID 33836827)
- [acetyl methyl tetramethyl tetralin co-treated with Biotin co-treated with Pantothenic Acid co-treated with Dexamethasone co-treated with INS1 protein co-treated with 1-Methyl-3-isobutylxanthine co-treated with Thyroxine co-treated with TF protein] results in decreased expression of SDHA protein (PMID 34323617)
- avobenzone promotes the reaction [[Glucose co-treated with Dexamethasone co-treated with 1-Methyl-3-isobutylxanthine co-treated with INS1 protein] results in increased expression of PPARG mRNA] (PMID 32407875)
- dioxybenzone promotes the reaction [[Glucose co-treated with Dexamethasone co-treated with 1-Methyl-3-isobutylxanthine co-treated with INS1 protein] results in increased expression of PPARG mRNA] (PMID 32407875)
- [Glucose co-treated with Dexamethasone co-treated with 1-Methyl-3-isobutylxanthine co-treated with INS1 protein] results in increased expression of PPARG mRNA (PMID 32407875)
- oxybenzone promotes the reaction [[Glucose co-treated with Dexamethasone co-treated with 1-Methyl-3-isobutylxanthine co-treated with INS1 protein] results in increased expression of PPARG mRNA] (PMID 32407875)
- [quinoxyfen co-treated with Biotin co-treated with Pantothenic Acid co-treated with Dexamethasone co-treated with INS1 protein co-treated with 1-Methyl-3-isobutylxanthine co-treated with Thyroxine co-treated with TF protein] results in decreased expression of SDHA protein (PMID 34323617)
- [Dexamethasone co-treated with 8-Bromo Cyclic Adenosine Monophosphate co-treated with 1-Methyl-3-isobutylxanthine] results in increased expression of KCTD12 mRNA (PMID 16997883)
- [Dexamethasone co-treated with 8-Bromo Cyclic Adenosine Monophosphate co-treated with 1-Methyl-3-isobutylxanthine] results in increased expression of LAMA3 mRNA (PMID 16997883)
- [Dexamethasone co-treated with 8-Bromo Cyclic Adenosine Monophosphate co-treated with 1-Methyl-3-isobutylxanthine] results in increased expression of LAMP3 mRNA (PMID 16997883)
- [Dexamethasone co-treated with 1-Methyl-3-isobutylxanthine] results in increased expression of LEP mRNA (PMID 19186324)
- [LHB protein co-treated with 1-Methyl-3-isobutylxanthine] results in increased abundance of Cyclic AMP (PMID 23071612)
- [Dexamethasone co-treated with 8-Bromo Cyclic Adenosine Monophosphate co-treated with 1-Methyl-3-isobutylxanthine] results in decreased expression of LIF mRNA (PMID 16997883)
- [Dexamethasone co-treated with 8-Bromo Cyclic Adenosine Monophosphate co-treated with 1-Methyl-3-isobutylxanthine] results in increased expression of LIMCH1 mRNA (PMID 16997883)
- [Dexamethasone co-treated with 8-Bromo Cyclic Adenosine Monophosphate co-treated with 1-Methyl-3-isobutylxanthine] results in increased expression of LMO3 mRNA (PMID 16997883)
- [Dexamethasone co-treated with 8-Bromo Cyclic Adenosine Monophosphate co-treated with 1-Methyl-3-isobutylxanthine] results in decreased expression of LOXL1 mRNA (PMID 16997883)
- [Dexamethasone co-treated with 8-Bromo Cyclic Adenosine Monophosphate co-treated with 1-Methyl-3-isobutylxanthine] results in increased expression of LPCAT1 mRNA (PMID 16997883)
- aloe emodin inhibits the reaction [1-Methyl-3-isobutylxanthine results in increased expression of LPL mRNA] (PMID 22645054)
- cordycepin inhibits the reaction [[Dexamethasone co-treated with Insulin co-treated with Indomethacin co-treated with 1-Methyl-3-isobutylxanthine] results in increased expression of LPL mRNA] (PMID 34575692)
- [Dexamethasone co-treated with 1-Methyl-3-isobutylxanthine] results in increased expression of LPL mRNA (PMID 19186324)
- [Dexamethasone co-treated with Insulin co-treated with Indomethacin co-treated with 1-Methyl-3-isobutylxanthine] results in increased expression of LPL mRNA (PMID 34575692)
- Rosiglitazone promotes the reaction [[Dexamethasone co-treated with 1-Methyl-3-isobutylxanthine] results in increased expression of LPL mRNA] (PMID 19186324)
- [Dexamethasone co-treated with 8-Bromo Cyclic Adenosine Monophosphate co-treated with 1-Methyl-3-isobutylxanthine] results in increased expression of LXN mRNA (PMID 16997883)
- [1-Methyl-3-isobutylxanthine co-treated with 8-Bromo Cyclic Adenosine Monophosphate] results in increased activity of MAPK1 protein (PMID 8526880)
- [1-Methyl-3-isobutylxanthine co-treated with Bucladesine] results in increased activity of MAPK1 protein (PMID 8526880)
- 3-(2-hydroxy-4-(1,1-dimethylheptyl)phenyl)-4-(3-hydroxypropyl)cyclohexanol promotes the reaction [[1-Methyl-3-isobutylxanthine co-treated with 8-Bromo Cyclic Adenosine Monophosphate] results in increased activity of MAPK1 protein] (PMID 8526880)
- 3-(2-hydroxy-4-(1,1-dimethylheptyl)phenyl)-4-(3-hydroxypropyl)cyclohexanol promotes the reaction [[1-Methyl-3-isobutylxanthine co-treated with Bucladesine] results in increased activity of MAPK1 protein] (PMID 8526880)
- [1-Methyl-3-isobutylxanthine co-treated with 8-Bromo Cyclic Adenosine Monophosphate] results in increased activity of MAPK3 protein (PMID 8526880)
- [1-Methyl-3-isobutylxanthine co-treated with Bucladesine] results in increased activity of MAPK3 protein (PMID 8526880)
- 3-(2-hydroxy-4-(1,1-dimethylheptyl)phenyl)-4-(3-hydroxypropyl)cyclohexanol promotes the reaction [[1-Methyl-3-isobutylxanthine co-treated with 8-Bromo Cyclic Adenosine Monophosphate] results in increased activity of MAPK3 protein] (PMID 8526880)
- 3-(2-hydroxy-4-(1,1-dimethylheptyl)phenyl)-4-(3-hydroxypropyl)cyclohexanol promotes the reaction [[1-Methyl-3-isobutylxanthine co-treated with Bucladesine] results in increased activity of MAPK3 protein] (PMID 8526880)
- [Dexamethasone co-treated with 8-Bromo Cyclic Adenosine Monophosphate co-treated with 1-Methyl-3-isobutylxanthine] results in increased expression of MUC1 mRNA (PMID 16997883)
- [Dexamethasone co-treated with 8-Bromo Cyclic Adenosine Monophosphate co-treated with 1-Methyl-3-isobutylxanthine] results in decreased expression of NCF2 mRNA (PMID 16997883)
- [Dexamethasone co-treated with 8-Bromo Cyclic Adenosine Monophosphate co-treated with 1-Methyl-3-isobutylxanthine] results in increased expression of NKX2-1 mRNA (PMID 16997883)
- 1-Methyl-3-isobutylxanthine inhibits the reaction [PDE11A protein results in increased hydrolysis of Cyclic GMP] (PMID 10725373)
- 1-Methyl-3-isobutylxanthine inhibits the reaction [PDE7A protein results in increased hydrolysis of Cyclic AMP] (PMID 10618442)
- 1-Methyl-3-isobutylxanthine inhibits the reaction [PDE7B protein results in increased hydrolysis of Cyclic AMP] (PMID 10814504, 10872825)
- [Dexamethasone co-treated with 8-Bromo Cyclic Adenosine Monophosphate co-treated with 1-Methyl-3-isobutylxanthine] results in decreased expression of PDLIM4 mRNA (PMID 16997883)
- [Dexamethasone co-treated with 8-Bromo Cyclic Adenosine Monophosphate co-treated with 1-Methyl-3-isobutylxanthine] results in increased expression of PECAM1 mRNA (PMID 16997883)
- 1-Methyl-3-isobutylxanthine promotes the reaction [Colforsin results in increased expression of and results in increased activity of PNPLA6 protein] (PMID 20380879)
- [Colforsin co-treated with 1-Methyl-3-isobutylxanthine] results in increased expression of PNPLA6 mRNA (PMID 20380879)
- Cycloheximide inhibits the reaction [[Colforsin co-treated with 1-Methyl-3-isobutylxanthine] results in increased activity of PNPLA6 protein] (PMID 20380879)
- aloe emodin inhibits the reaction [1-Methyl-3-isobutylxanthine results in increased expression of PPARG mRNA] (PMID 22645054)
- cordycepin inhibits the reaction [[Dexamethasone co-treated with Insulin co-treated with Indomethacin co-treated with 1-Methyl-3-isobutylxanthine] results in increased expression of PPARG mRNA] (PMID 34575692)
- [Dexamethasone co-treated with 1-Methyl-3-isobutylxanthine] results in increased expression of PPARG mRNA (PMID 19186324)
- [Dexamethasone co-treated with Insulin co-treated with Indomethacin co-treated with 1-Methyl-3-isobutylxanthine] results in increased expression of PPARG mRNA (PMID 34575692)
- Rosiglitazone promotes the reaction [[Dexamethasone co-treated with 1-Methyl-3-isobutylxanthine] results in increased expression of PPARG mRNA] (PMID 19186324)
- PRKACB protein mutant form results in increased susceptibility to [Colforsin co-treated with 1-Methyl-3-isobutylxanthine] (PMID 29669941)
- [PRKACB protein mutant form results in increased susceptibility to [Colforsin co-treated with 1-Methyl-3-isobutylxanthine]] results in decreased stability of [PRKACB protein mutant form binds to PRKAR1A protein] (PMID 29669941)
- [PRKACB protein mutant form results in increased susceptibility to [Colforsin co-treated with 1-Methyl-3-isobutylxanthine]] results in decreased stability of [PRKACB protein mutant form binds to PRKAR1B protein] (PMID 29669941)
- 1-Methyl-3-isobutylxanthine promotes the reaction [Lipopolysaccharides results in increased expression of PTGS2 mRNA] (PMID 11095985)
- aloe emodin inhibits the reaction [1-Methyl-3-isobutylxanthine results in increased expression of RETN mRNA] (PMID 22645054)
- [Dexamethasone co-treated with 8-Bromo Cyclic Adenosine Monophosphate co-treated with 1-Methyl-3-isobutylxanthine] results in increased expression of ROR1 mRNA (PMID 16997883)
- [Dexamethasone co-treated with 8-Bromo Cyclic Adenosine Monophosphate co-treated with 1-Methyl-3-isobutylxanthine] results in decreased expression of SERPINE1 mRNA (PMID 16997883)
- [Dexamethasone co-treated with 8-Bromo Cyclic Adenosine Monophosphate co-treated with 1-Methyl-3-isobutylxanthine] results in increased expression of SFTPA2 mRNA (PMID 16997883)
- [Dexamethasone co-treated with 8-Bromo Cyclic Adenosine Monophosphate co-treated with 1-Methyl-3-isobutylxanthine] results in increased expression of SFTPB mRNA (PMID 16997883)
- [Dexamethasone co-treated with 8-Bromo Cyclic Adenosine Monophosphate co-treated with 1-Methyl-3-isobutylxanthine] results in increased expression of SFTPC mRNA (PMID 16997883)
- [Dexamethasone co-treated with 8-Bromo Cyclic Adenosine Monophosphate co-treated with 1-Methyl-3-isobutylxanthine] results in increased expression of SLC25A36 mRNA (PMID 16997883)
- [Dexamethasone co-treated with 1-Methyl-3-isobutylxanthine] results in increased expression of SLC2A4 mRNA (PMID 19186324)
- Rosiglitazone promotes the reaction [[Dexamethasone co-treated with 1-Methyl-3-isobutylxanthine] results in increased expression of SLC2A4 mRNA] (PMID 19186324)
- [Dexamethasone co-treated with 8-Bromo Cyclic Adenosine Monophosphate co-treated with 1-Methyl-3-isobutylxanthine] results in increased expression of SLC39A8 mRNA (PMID 16997883)
- 1-Methyl-3-isobutylxanthine promotes the reaction [[Tretinoin co-treated with Hydrocortisone] affects the localization of SLC5A5 protein] (PMID 16439463)
- 1-Methyl-3-isobutylxanthine promotes the reaction [[Tretinoin co-treated with Hydrocortisone] results in increased expression of SLC5A5 protein] (PMID 16439463)
- [Dexamethasone co-treated with 8-Bromo Cyclic Adenosine Monophosphate co-treated with 1-Methyl-3-isobutylxanthine] results in increased expression of SLC6A14 mRNA (PMID 16997883)
- [Dexamethasone co-treated with 8-Bromo Cyclic Adenosine Monophosphate co-treated with 1-Methyl-3-isobutylxanthine] results in increased expression of SLCO4C1 mRNA (PMID 16997883)
- [Dexamethasone co-treated with 8-Bromo Cyclic Adenosine Monophosphate co-treated with 1-Methyl-3-isobutylxanthine] results in decreased expression of TGFB1 mRNA (PMID 16997883)
- [Dexamethasone co-treated with 8-Bromo Cyclic Adenosine Monophosphate co-treated with 1-Methyl-3-isobutylxanthine] results in decreased expression of TGFB2 mRNA (PMID 16997883)
- [Dexamethasone co-treated with 8-Bromo Cyclic Adenosine Monophosphate co-treated with 1-Methyl-3-isobutylxanthine] results in decreased expression of TGFB3 mRNA (PMID 16997883)
- [Dexamethasone co-treated with 8-Bromo Cyclic Adenosine Monophosphate co-treated with 1-Methyl-3-isobutylxanthine] results in increased expression of TMC5 mRNA (PMID 16997883)
- [Dexamethasone co-treated with 8-Bromo Cyclic Adenosine Monophosphate co-treated with 1-Methyl-3-isobutylxanthine] results in decreased expression of TNC mRNA (PMID 16997883)
- aloe emodin inhibits the reaction [1-Methyl-3-isobutylxanthine results in increased expression of TNF mRNA] (PMID 22645054)
- [Dexamethasone co-treated with 8-Bromo Cyclic Adenosine Monophosphate co-treated with 1-Methyl-3-isobutylxanthine] results in decreased expression of TNFAIP3 mRNA (PMID 16997883)
- [Dexamethasone co-treated with 8-Bromo Cyclic Adenosine Monophosphate co-treated with 1-Methyl-3-isobutylxanthine] results in decreased expression of TNFSF4 mRNA (PMID 16997883)
- [Dexamethasone co-treated with 8-Bromo Cyclic Adenosine Monophosphate co-treated with 1-Methyl-3-isobutylxanthine] results in decreased expression of TPM1 mRNA (PMID 16997883)
- [Dexamethasone co-treated with 8-Bromo Cyclic Adenosine Monophosphate co-treated with 1-Methyl-3-isobutylxanthine] results in decreased expression of TRBV21-1 mRNA (PMID 16997883)
- [Dexamethasone co-treated with 8-Bromo Cyclic Adenosine Monophosphate co-treated with 1-Methyl-3-isobutylxanthine] results in increased expression of TRIM2 mRNA (PMID 16997883)
- 1-Methyl-3-isobutylxanthine promotes the reaction [Capsaicin results in increased activity of TRPV1] (PMID 12886029)
- [Dexamethasone co-treated with 8-Bromo Cyclic Adenosine Monophosphate co-treated with 1-Methyl-3-isobutylxanthine] results in increased expression of WIF1 mRNA (PMID 16997883)
- [Dexamethasone co-treated with 8-Bromo Cyclic Adenosine Monophosphate co-treated with 1-Methyl-3-isobutylxanthine] results in decreased expression of WNT5B mRNA (PMID 16997883)
- [Colforsin co-treated with 1-Methyl-3-isobutylxanthine] results in increased expression of XIAP mRNA (PMID 21255191)
- [Colforsin co-treated with 1-Methyl-3-isobutylxanthine] results in increased expression of XIAP protein (PMID 21255191)
- [[Colforsin co-treated with 1-Methyl-3-isobutylxanthine] results in increased expression of XIAP protein] which results in decreased susceptibility to Cisplatin (PMID 21255191)

Effects on cell and tissue processes:
- [1-Methyl-3-isobutylxanthine co-treated with Dexamethasone co-treated with INS protein] results in increased adipose tissue development, in Bone Marrow Cells, Mesenchymal Stem Cells, Cells, Cultured (PMID 20206132)
- [Rosiglitazone co-treated with Dexamethasone co-treated with 1-Methyl-3-isobutylxanthine co-treated with INS protein] results in increased adipose tissue development, in Bone Marrow Cells, Mesenchymal Stem Cells, Cells, Cultured (PMID 20206132)
- Rosiglitazone promotes the reaction [[Dexamethasone co-treated with 1-Methyl-3-isobutylxanthine co-treated with INS protein] results in increased adipose tissue development], in Bone Marrow Cells, Mesenchymal Stem Cells, Cells, Cultured (PMID 20206132)
- TGFB1 protein inhibits the reaction [[Rosiglitazone co-treated with Dexamethasone co-treated with 1-Methyl-3-isobutylxanthine co-treated with INS protein] results in increased adipose tissue development], in Bone Marrow Cells, Mesenchymal Stem Cells, Cells, Cultured (PMID 20206132)
- 1-Methyl-3-isobutylxanthine results in decreased apoptotic process, in Granulocytes (PMID 9312165)
- [Colforsin co-treated with 1-Methyl-3-isobutylxanthine] inhibits the reaction [Adenosine Triphosphate analog results in increased apoptotic process], in Cervix Uteri, Epidermis, Cell Line, Tumor (PMID 15459114)
- [Colforsin co-treated with 1-Methyl-3-isobutylxanthine] results in increased apoptotic process, in Synovial Membrane, Cells, Cultured (PMID 20131233)
- KT 5720 inhibits the reaction [[Colforsin co-treated with 1-Methyl-3-isobutylxanthine] results in increased apoptotic process], in Synovial Membrane, Cells, Cultured (PMID 20131233)
- [pyrachlostrobin co-treated with INS protein co-treated with 1-Methyl-3-isobutylxanthine co-treated with Glucose] results in decreased ATP biosynthetic process, in 3T3-L1 Cells (PMID 29127035)
- 1-Methyl-3-isobutylxanthine results in increased cAMP biosynthetic process, in Neutrophils, Cells, Cultured (PMID 25980585)
- [1-Methyl-3-isobutylxanthine co-treated with tolfenamic acid] affects cAMP metabolic process, in Neutrophils, Cells, Cultured (PMID 8549643)
- [[1-Methyl-3-isobutylxanthine co-treated with tolfenamic acid] affects cAMP metabolic process] which results in increased abundance of Cyclic AMP, in Neutrophils, Cells, Cultured (PMID 8549643)
- 9-(tetrahydro-2-furyl)-adenine inhibits the reaction [[Tetradecanoylphorbol Acetate co-treated with Cholera Toxin co-treated with 1-Methyl-3-isobutylxanthine] results in increased cAMP metabolic process], in Foreskin, Melanocytes, Cells, Cultured (PMID 29179997)
- 9-(tetrahydro-2-furyl)-adenine inhibits the reaction [[[Tetradecanoylphorbol Acetate co-treated with Cholera Toxin co-treated with 1-Methyl-3-isobutylxanthine] results in increased cAMP metabolic process] which results in increased abundance of Cyclic AMP], in Foreskin, Melanocytes, Cells, Cultured (PMID 29179997)
- [Tetradecanoylphorbol Acetate co-treated with Cholera Toxin co-treated with 1-Methyl-3-isobutylxanthine] results in increased cAMP metabolic process, in Foreskin, Melanocytes, Cells, Cultured (PMID 29179997)
- [[Tetradecanoylphorbol Acetate co-treated with Cholera Toxin co-treated with 1-Methyl-3-isobutylxanthine] results in increased cAMP metabolic process] which results in increased abundance of Cyclic AMP, in Foreskin, Melanocytes, Cells, Cultured (PMID 29179997)
- [Dexamethasone co-treated with 8-Bromo Cyclic Adenosine Monophosphate co-treated with 1-Methyl-3-isobutylxanthine] results in increased cell differentiation, in Fetus, Lung, Epithelial Cells (PMID 16997883)
- [acetyl methyl tetramethyl tetralin co-treated with Biotin co-treated with Pantothenic Acid co-treated with Dexamethasone co-treated with INS1 protein co-treated with 1-Methyl-3-isobutylxanthine co-treated with Thyroxine co-treated with TF protein] results in increased cell population proliferation, in Adipocytes, Cells, Cultured (PMID 34323617)
- [Bucladesine co-treated with 1-Methyl-3-isobutylxanthine] results in decreased cell population proliferation, in Kidney, Tumor Cells, Cultured (PMID 18769122)
